GMP biosynthesis in Yersinia pseudotuberculosis serotype I (strain IP32953)

Class: Purine metabolism

Sub-pathway: GMP from XMP (L-Gln route)
Step 1 of 1: GMP synthase [glutamine-hydrolyzing], gene guaA (YPTB2832), UniProt Q668A8, EC 6.3.5.2
  XMP + L-glutamine + ATP + H2O = GMP + L-glutamate + AMP + diphosphate + 2 H(+) [RHEA:11680]
  Evidence for the pathway: by sequence model
